Organism: Homo sapiens

Steps in order:

Step 1. tRNAgln + L-glutamate + ATP + H+ → L-glutamyl-tRNAGln + AMP + diphosphate
Inputs: glt + ATP + H+ + tRNAgln
Outputs: diphosphate + L-glutamyl-tRNA(gln) (L-glutamyl-tRNAGln) + AMP
Location: cytosol
Followed by: step 2

Step 2. L-glutamine + L-glutamyl-tRNAGln + ATP + H2O → L-glutamate + L-glutaminyl-tRNAgln + ADP + phosphate + H+
Inputs: ATP + gln + L-glutamyl-tRNA(gln) (L-glutamyl-tRNAGln) + H2O
Outputs: L-glutaminyl-tRNAgln + glt + ADP + H+ + phosphate
Location: cytosol
Enzyme or catalyst: Glutamyl-tRNA(Gln) amidotransferase subunit A homolog (QRSL1) | Probable glutamyl-tRNA(Gln) amidotransferase subunit B, mitochondrial (GATB) [mitochondrion] (EC 6.3.5.7)

Genes (5): GATB, L-glutaminyl-tRNAgln, L-glutamyl-tRNAGln, QRSL1, tRNAgln

These steps make up the pathway: L-glutamine biosynthesis II (tRNA-dependent)
HumanCyc (Pathway Commons 12) PWY-5921